Reaction: Dolichyl phosphate D-mannose + G00145 <=> Dolichyl phosphate + G00146
KEGG reaction R05919

Equation:
Dolichyl phosphate D-mannose + G00145 <=> Dolichyl phosphate + G00146

Pathways:
- Glycosylphosphatidylinositol (GPI)-anchor biosynthesis (map00563)
- Metabolic pathways (map01100)

Modules:
- GPI-anchor biosynthesis, core oligosaccharide (M00065)

Enzymes:
- (EC 2.4.1.-)

Orthologs:
- GPI mannosyltransferase 1 subunit M (PIGM, K05284): human PIGM; budding yeast GPI14; Arabidopsis PNT1
- GPI mannosyltransferase 1 subunit X (PIGX, K07541): human PIGX; budding yeast PBN1; Arabidopsis AT5G46850
